Type: complex
Organism: Homo sapiens

Targets:
1. [this complex] up-regulates Pyroptosis (phenotype) (indirect). PMID 30166988
2. [this complex] up-regulates the activity of Caspase 1 complex (complex) by cleavage. PMID 30288079

Regulator: NLRP1 inflammasome
Identifier: SIGNOR-C224
Members: CASP1, NLRP1, PYCARD